CellML model, repository amarchand/noblenoble1984: Noble-Noble Model Of Sino-Atrial Node Electrical Activity, 1984

Publication: PMID 6149553

This model has been curated by Penny Noble of Oxford University and is known to run in PCEnv and COR and reproduce the results published in the paper it is based on.
In 1984 D. Noble and S.J. Noble published a mathematical model which describes electrical activity in the sino-atrial node. Their model is based on the Purkinje fibre model developed by D. DiFrancesco and D. Noble (please see the CellML version of the DiFrancesco-Noble Purkinje Fibre Model, 1985). Most of the equations of this cardiac cell model remain unchanged. However, based on the results of experimental work, where necessary, certain parameters have been modified in order to make the model appropriate to a sino-atrial node.
The complete original paper reference is cited below:
A Model of Sino-Atrial Node Electrical Activity Based on a Modification of the DiFrancesco-Noble (1984) Equations, D. Noble and S.J. Noble, Proceedings of the Royal Society of London. Series B, Biological Sciences , 222, 295-304. (The full text of the article is available to members on the JSTOR website.) PubMed ID: 6149553

Component membrane
  values: V = -60 millivolt, R = 8314.47 joule per kilomole kelvin, T = 310 kelvin, F = 96485.3 coulomb per mole, C = 0.006 microF
  RTONF = R * T / F
  d(V)/dtime = (-(i_f + i_K + i_K1 + i_Na_b + i_Ca_b + i_p + i_NaCa + i_Na + i_si)) / C
Component hyperpolarising_activated_current
  values: g_f_Na = 6 microS, g_f_K = 6 microS, Km_f = 45 millimolar
  E_Na = RTONF * ln(Nao / Nai)
  E_K = RTONF * ln(Kc / Ki)
  i_fNa = y * Kc / (Kc + Km_f) * g_f_Na * (V - E_Na)
  i_fK = y * Kc / (Kc + Km_f) * g_f_K * (V - E_K)
  i_f = i_fNa + i_fK
Component hyperpolarising_activated_current_y_gate
  values: y = 0.007, delta_y = 1e-05 millivolt, speed_y = 2
  E0_y = V + 52
  alpha_y = 0.05 * exp((-0.067) * E0_y)
  beta_y = {2.5 if abs(E0_y) < delta_y; otherwise E0_y / (1 - 1 * exp((-0.2) * E0_y))}
  d(y)/dtime = speed_y * (alpha_y * (1 - y) - beta_y * y)
Component time_dependent_potassium_current
  values: i_K_max = 20 nanoA
  I_K = i_K_max * (Ki - Kc * exp((-V) / RTONF)) / 140
  i_K = x * I_K
Component time_dependent_potassium_current_x_gate
  values: x = 0.54, delta_x = 0.0001 millivolt
  E0_x = V + 22
  alpha_x = {2.5 if abs(E0_x) < delta_x; otherwise 0.5 * E0_x / (1 - exp((-E0_x) / 5))}
  beta_x = {2.5 if abs(E0_x) < delta_x; otherwise 0.178 * E0_x / (exp(E0_x / 15) - 1)}
  d(x)/dtime = alpha_x * (1 - x) - beta_x * x
Component time_independent_potassium_current
  values: g_K1 = 0.75 microS, Km_K1 = 10 millimolar
  i_K1 = g_K1 * Kc / (Kc + Km_K1) * (V - E_K) / (1 + exp((V + 10 - E_K) * 2 / RTONF))
Component sodium_background_current
  values: g_Nab = 0.07 microS
  i_Na_b = g_Nab * (V - E_Na)
Component calcium_background_current
  values: g_Cab = 0.01 microS
  E_Ca = 0.5 * RTONF * ln(Cao / Cai)
  i_Ca_b = g_Cab * (V - E_Ca)
Component sodium_potassium_pump
  values: I_p = 50 nanoA, K_mK = 1 millimolar, K_mNa = 40 millimolar
  i_p = I_p * Kc / (K_mK + Kc) * Nai / (K_mNa + Nai)
Component Na_Ca_exchanger
  values: n_NaCa = 3, K_NaCa = 0.002 nanoA, d_NaCa = 0.0001, gamma = 0.5
  i_NaCa = K_NaCa * (exp(gamma * (n_NaCa - 2) * V / RTONF) * Nai^n_NaCa * Cao - exp((gamma - 1) * (n_NaCa - 2) * V / RTONF) * Nao^n_NaCa * Cai) / ((1 + d_NaCa * (Cai * Nao^n_NaCa + Cao * Nai^n_NaCa)) * (1 + Cai / 0.0069))
Component fast_sodium_current
  values: g_Na = 1.25 microS
  E_mh = RTONF * ln((Nao + 0.12 * Kc) / (Nai + 0.12 * Ki))
  i_Na = g_Na * m^3 * h * (V - E_mh)
Component fast_sodium_current_m_gate
  values: m = 0.076, delta_m = 1e-05 millivolt
  E0_m = V + 41
  alpha_m = {2000 if abs(E0_m) < delta_m; otherwise 200 * E0_m / (1 - exp((-0.1) * E0_m))}
  beta_m = 8000 * exp((-0.056) * (V + 66))
  d(m)/dtime = alpha_m * (1 - m) - beta_m * m
Component fast_sodium_current_h_gate
  values: h = 0.015
  alpha_h = 20 * exp((-0.125) * (V + 75))
  beta_h = 2000 / (320 * exp((-0.1) * (V + 75)) + 1)
  d(h)/dtime = alpha_h * (1 - h) - beta_h * h
Component second_inward_current
  values: P_si = 7.5 nanoA per millimolar
  i_siCa = 4 * P_si * (V - 50) / (RTONF * (1 - exp((-1) * (V - 50) * 2 / RTONF))) * (Cai * exp(100 / RTONF) - Cao * exp((-2) * (V - 50) / RTONF)) * d * f * f2
  i_siK = 0.01 * P_si * (V - 50) / (RTONF * (1 - exp((-1) * (V - 50) / RTONF))) * (Ki * exp(50 / RTONF) - Kc * exp((-1) * (V - 50) / RTONF)) * d * f * f2
  i_siNa = 0.01 * P_si * (V - 50) / (RTONF * (1 - exp((-1) * (V - 50) / RTONF))) * (Nai * exp(50 / RTONF) - Nao * exp((-1) * (V - 50) / RTONF)) * d * f * f2
  i_si = i_siCa + i_siK + i_siNa
Component second_inward_current_d_gate
  values: d = 0.0011, delta_d = 0.0001 millivolt
  E0_d = V + 24 - 5
  alpha_d = {120 if abs(E0_d) < delta_d; otherwise 30 * E0_d / (1 - exp((-1) * E0_d / 4))}
  beta_d = {120 if abs(E0_d) < delta_d; otherwise 12 * E0_d / (exp(E0_d / 10) - 1)}
  d(d)/dtime = alpha_d * (1 - d) - beta_d * d
Component second_inward_current_f_gate
  values: f = 0.785, delta_f = 0.0001 millivolt
  E0_f = V + 34
  alpha_f = {25 if abs(E0_f) < delta_f; otherwise 6.25 * E0_f / (exp(E0_f / 4) - 1)}
  beta_f = 50 / (1 + exp((-1) * (V + 34) / 4))
  d(f)/dtime = alpha_f * (1 - f) - beta_f * f
Component second_inward_current_f2_gate
  values: f2 = 0.785, alpha_f2 = 10 per second, K_mf2 = 0.0005 millimolar
  beta_f2 = Cai * alpha_f2 / K_mf2
  d(f2)/dtime = alpha_f2 - f2 * (alpha_f2 + beta_f2)
Component extracellular_sodium_concentration
  values: Nao = 140 millimolar
Component intracellular_sodium_concentration
  values: Nai = 7.5 millimolar, radius = 0.08 micrometre, length = 0.08 micrometre, V_e_ratio = 0.1
  V_Cell = 3.14159 * radius^2 * length
  Vi = V_Cell * (1 - V_e_ratio)
  d(Nai)/dtime = (-1) * (i_Na + i_Na_b + i_fNa + i_siNa + i_p * 3 + i_NaCa * n_NaCa / (n_NaCa - 2)) / (1 * Vi * F)
Component extracellular_calcium_concentration
  values: Cao = 2 millimolar
Component intracellular_calcium_concentration
  values: Cai = 5.8e-05 millimolar, Ca_up = 1.98 millimolar, Ca_rel = 0.55 millimolar, Ca_up_max = 5 millimolar, K_mCa = 0.002 millimolar, p = 0.785, tau_up = 0.005 second, tau_rep = 0.2 second, tau_rel = 0.01 second, rCa = 2
  i_up = 2 * 1 * Vi * F / (1 * tau_up * Ca_up_max) * Cai * (Ca_up_max - Ca_up)
  i_tr = 2 * 1 * V_rel * F / (1 * tau_rep) * p * (Ca_up - Ca_rel)
  E0_p = V + 34 - (-30)
  alpha_p = 0.625 * E0_p / (exp(E0_p / 4) - 1)
  beta_p = 5 / (1 + exp((-1) * E0_p / 4))
  i_rel = 2 * 1 * V_rel * F / (1 * tau_rel) * Ca_rel * Cai^rCa / (Cai^rCa + K_mCa^rCa)
  d(p)/dtime = alpha_p * (1 - p) - beta_p * p
  d(Ca_up)/dtime = 1 * (i_up - i_tr) / (2 * 1 * V_up * F)
  V_up = Vi * 0.05
  d(Ca_rel)/dtime = 1 * (i_tr - i_rel) / (2 * 1 * V_rel * F)
  V_rel = Vi * 0.02
  d(Cai)/dtime = (-1) * (i_siCa + i_Ca_b - 2 * i_NaCa / (n_NaCa - 2) - i_rel + i_up) / (2 * 1 * Vi * F)
Component extracellular_potassium_concentration
  values: Kc = 3 millimolar, V_e = 0.00016077 micrometre3, Kb = 3 millimolar, pf = 1 per second
  i_mK = i_K1 + i_K + i_fK + i_siK - 2 * i_p
  d(Kc)/dtime = (-pf) * (Kc - Kb) + 1 * i_mK / (1 * V_e * F)
Component intracellular_potassium_concentration
  values: Ki = 140 millimolar
  d(Ki)/dtime = (-1) * i_mK / (1 * Vi * F)